Pathway figure: Positive feedback loop between gastric cancer cells and tumor-associated macrophage induces malignancy progression
Paper: A positive feedback loop between gastric cancer cells and tumor-associated macrophage induces malignancy progression. Haiyan Piao, et al. J Exp Clin Cancer Res. 2022;41:174. PMC9107227, F7
Candidate Homo sapiens genes, from OCR of the figure and alias matching: NFKB1, CXCL8, CXCR2, CXCR1, STAT1
Candidate Mus musculus genes, from OCR of the figure and alias matching: Nfkb1, da, Cxcr2, Cxcr1, Stat1

Caption: The mechanism graph of the positive feedback loop between GC cells and TAMs. Hypoxia-induced macrophage-derived CXCL8 secretion activated CXCL8- CXCR1/2-JAK/STAT1 signaling pathway and deteriorated the GC malignant phenotype. The transcription factor STAT1 could directly promote IL-10 expression. The latter activated the macrophage IL-10/ NF-κB signaling pathway and induced M2 polarization. The transcription factor NFKB1 directly upregulated CXCL8 expression
